Pathway figure: Active integrin internalization and trafficking pathways
Paper: Conformationally active integrin endocytosis and traffic: why, where, when and how?. Giulia Mana, et al. Biochem Soc Trans. 2020 Feb 28;48(1):83-93. PMC7054750, F1
Possible Homo sapiens genes, matched automatically to the figure's text: PGC, RAB11B, RRAS, RAB21, SNX17, PTPRF

Caption: Upon MMP-dependent cleavage of polymerized FN fibrils, the endocytic receptor NRP1 interacts on the cell surface with FN fragment-bound ubiquitinated α5β1 active-integrin that is internalized within early endosomes (EEs) through either Rab21, or Rab5, or Afr4 small GTPase, depending on the internalization site and cell type (see text and ). In EEs, active α5β1 integrin may activate different signaling pathways such as: (i) Rac1 to promote integrin-dependent cell spreading and migration on FN; (ii) FAK to suppress anoikis in normal cells or promote cancer cell anchorage-independent growth. Moreover, in Rab25 overexpressing ovarian cancer cells Arf4-dependent active α5β1 integrin is required for correct lysosome positioning and activation of mTORC1, whose kinase activity is also regulated by glucose levels. From the EE compartment, inactive integrins can move back to the plasma membrane via sorting nexin 17 (SNX17) and the retriever complex []. A fraction of FN fragment-bound active α5β1 integrins is sorted into multivesicular bodies (MVBs) and degraded into lysosomes; this degradative fate depends on α5β1 integrin ubiquitination and on endosomal sorting complexes required for transport (ESCRT) protein complex. Another fraction of FN fragment-bound active α5β1 integrin instead traffics to PGCs; it is still unclear if this latter step relies on deubiquitinase (DUB) and/or SNX activities. It is posited that, in PGCs, endocytosed old FN may be separated from active α5β1 integrin that would then be free and able to bind freshly synthesized FN originating from TGN cisternae in a PI4KB and AP-1A-dependent manner. Through a RAB11B-dependent endosomal recycling pathway, vesicles containing newly synthesized FN-bound active α5β1 integrins are next directed to the basolateral side of the cell surface, where the PTPRF/PPFIA1 complex support their docking, likely via PPFIA1-mediated interaction with the β1 integrin subunit cytodomain.
